Organism: Homo sapiens

Regulation collected from pathway and interaction resources:
- MTOR (Serine/threonine-protein kinase mTOR) acts on [this gene product] [PhosphoSite; PMID 30704899]
- AR (Androgen receptor) regulates transcription of [this gene product] [HTRIdb; PMID 20610535]
- FOXP3 (Forkhead box protein P3) regulates transcription of [this gene product] [HTRIdb; PMID 20554955]
- Phosphorylation at Ser157 by MTOR [PhosphoSite]
- Binding partners, no direction known: BECN1 [HINT, SPIKE; PMID 20562859, 33961781]

Intercellular roles and location: intracellular

Target: RUBCNL
Identifier: Q9H714
Protein name: Protein associated with UVRAG as autophagy enhancer